Curated chemical-gene interactions, Comparative Toxicogenomics Database (part 2 of 5)
Organism: Mus musculus

- Chlorogenic Acid inhibits the reaction [the compound results in decreased expression of GLP1R protein] (PMID 36048341)
- the compound affects the reaction [IER3 protein affects the expression of GNAI2 mRNA] (PMID 20713914)
- the compound inhibits the reaction [[lipopolysaccharide, E coli O55-B5 co-treated with Galactosamine] results in increased activity of GPT protein] (PMID 24830863)
- Resveratrol inhibits the reaction [the compound results in decreased expression of GPX4 protein] (PMID 34391968)
- Chlorogenic Acid inhibits the reaction [the compound results in decreased phosphorylation of GSK3B protein] (PMID 36048341)
- oleuropein inhibits the reaction [the compound results in decreased expression of and results in decreased phosphorylation of GSK3B protein] (PMID 36774383)
- the compound results in decreased expression of and results in decreased phosphorylation of GSK3B protein (PMID 36774383)
- H2AX protein results in decreased susceptibility to the compound (PMID 21555580)
- NLRP3 gene mutant form inhibits the reaction [the compound results in increased phosphorylation of H2AX protein] (PMID 23619996)
- the compound inhibits the reaction [Acetaminophen results in increased expression of HAVCR1 mRNA] (PMID 30099449)
- the compound inhibits the reaction [[lipopolysaccharide, E. coli O26-B6 co-treated with IFNG protein] results in increased expression of HIF1A mRNA] (PMID 30686998)
- the compound inhibits the reaction [Oxygen deficiency results in increased expression of and results in increased activity of HIF1A protein] (PMID 10961998)
- [the compound co-treated with Bilirubin] inhibits the reaction [Cannabidiol results in increased expression of HMOX1 mRNA] (PMID 32033040)
- the compound promotes the reaction [Cannabidiol results in increased expression of HMOX1 mRNA] (PMID 32033040)
- 4-phenylbutyric acid inhibits the reaction [the compound results in increased expression of HSPA5 protein] (PMID 17459145)
- Bilirubin inhibits the reaction [[Cannabidiol co-treated with the compound] results in increased expression of HSPA5 mRNA] (PMID 32033040)
- [Cannabidiol co-treated with the compound] results in increased expression of HSPA5 mRNA (PMID 32033040)
- Metformin inhibits the reaction [the compound results in increased expression of HSPA5 mRNA] (PMID 32189544)
- salubrinal inhibits the reaction [the compound results in increased expression of HSPA5 protein] (PMID 25428620)
- PPARGC1A protein affects the reaction [the compound results in increased expression of HSPE1 mRNA] (PMID 21536665)
- the compound inhibits the reaction [Acetaminophen results in increased expression of ICAM1 mRNA] (PMID 30099449)
- IER3 protein affects the susceptibility to the compound (PMID 20713914)
- [lipopolysaccharide, E. coli O26-B6 co-treated with IFNG protein] results in increased susceptibility to the compound (PMID 30686998)
- the compound inhibits the reaction [[lipopolysaccharide, E. coli O26-B6 co-treated with IFNG protein] results in increased expression of IL1B mRNA] (PMID 30686998)
- the compound inhibits the reaction [[lipopolysaccharide, E. coli O26-B6 co-treated with IFNG protein] results in increased expression of IL1B protein] (PMID 30686998)
- the compound inhibits the reaction [[lipopolysaccharide, E. coli O26-B6 co-treated with IFNG protein] results in increased expression of IL6 mRNA] (PMID 30686998)
- the compound inhibits the reaction [[lipopolysaccharide, E. coli O26-B6 co-treated with IFNG protein] results in increased expression of IL6 protein] (PMID 30686998)
- the compound inhibits the reaction [[lipopolysaccharide, E. coli O26-B6 co-treated with IFNG protein] results in increased expression of NOS2 mRNA] (PMID 30686998)
- the compound inhibits the reaction [[lipopolysaccharide, E. coli O26-B6 co-treated with IFNG protein] results in increased expression of PFKP mRNA] (PMID 30686998)
- the compound inhibits the reaction [[lipopolysaccharide, E. coli O26-B6 co-treated with IFNG protein] results in increased expression of PTGS2 mRNA] (PMID 30686998)
- the compound inhibits the reaction [[lipopolysaccharide, E. coli O26-B6 co-treated with IFNG protein] results in increased expression of TNF mRNA] (PMID 30686998)
- the compound inhibits the reaction [[lipopolysaccharide, E. coli O26-B6 co-treated with IFNG protein] results in increased expression of TNF protein] (PMID 30686998)
- the compound results in increased susceptibility to [lipopolysaccharide, E. coli O26-B6 co-treated with IFNG protein] (PMID 30686998)
- [IL4 protein co-treated with the compound] results in decreased expression of IL10 mRNA (PMID 32606391)
- the compound inhibits the reaction [sodium arsenate results in increased expression of IL1A protein] (PMID 10571731)
- the compound inhibits the reaction [tributyltin results in increased expression of IL1A protein] (PMID 8875956)
- Acetylcysteine inhibits the reaction [the compound results in increased expression of and results in increased secretion of IL1B protein] (PMID 26086368)
- Acetylcysteine inhibits the reaction [the compound results in increased expression of IL1B mRNA] (PMID 26086368)
- Luteolin inhibits the reaction [the compound results in increased secretion of IL1B protein] (PMID 30207190)
- Metformin inhibits the reaction [the compound results in increased expression of IL1B mRNA] (PMID 32189544)
- Minocycline inhibits the reaction [the compound results in increased expression of IL1B mRNA] (PMID 33402167)
- pexidartinib inhibits the reaction [the compound results in increased expression of IL1B mRNA] (PMID 33402167)
- Resveratrol inhibits the reaction [the compound results in increased expression of IL1B mRNA] (PMID 23593274, 34391968)
- Rifampin inhibits the reaction [the compound results in increased expression of and results in increased secretion of IL1B protein] (PMID 26086368)
- Rifampin inhibits the reaction [the compound results in increased expression of IL1B mRNA] (PMID 26086368)
- [the compound co-treated with Particulate Matter] results in increased expression of IL1B mRNA (PMID 33823232)
- the compound inhibits the reaction [Acetaminophen results in increased expression of IL1B mRNA] (PMID 30099449)
- the compound results in increased expression of and results in increased secretion of IL1B protein (PMID 26086368)
- Sirolimus inhibits the reaction [[the compound co-treated with Particulate Matter] results in increased expression of IL1B mRNA] (PMID 33823232)
- [IL4 protein co-treated with the compound] results in increased expression of IL1RN mRNA (PMID 32606391)
- the compound inhibits the reaction [IL4 protein results in increased expression of IL1RN mRNA] (PMID 32606391)
- the compound affects the reaction [IL4 protein results in increased expression of MRC1 mRNA] (PMID 32606391)
- the compound inhibits the reaction [IL4 protein results in increased expression of MRC1 protein] (PMID 32606391)
- the compound inhibits the reaction [IL4 protein results in increased expression of RETNLA mRNA] (PMID 32606391)
- the compound inhibits the reaction [IL4 protein results in increased expression of TGFB1 mRNA] (PMID 32606391)
- carbidopa, levodopa drug combination inhibits the reaction [the compound results in increased expression of IL6 protein] (PMID 31820278)
- [Curcumin co-treated with Niacin co-treated with ZM 241385] inhibits the reaction [the compound results in increased expression of IL6 protein] (PMID 31820278)
- Curcumin inhibits the reaction [the compound results in increased expression of IL6 protein] (PMID 31820278)
- Niacin inhibits the reaction [the compound results in increased expression of IL6 protein] (PMID 31820278)
- Quercetin inhibits the reaction [the compound results in increased expression of IL6 protein] (PMID 35822592)
- Resveratrol inhibits the reaction [the compound results in increased expression of IL6 mRNA] (PMID 34391968)
- [the compound co-treated with Bilirubin] inhibits the reaction [Cannabidiol results in increased expression of IL6 mRNA] (PMID 32033040)
- [the compound co-treated with Particulate Matter] results in increased expression of IL6 mRNA (PMID 33823232)
- the compound inhibits the reaction [Acetaminophen results in increased expression of IL6 mRNA] (PMID 30099449)
- the compound inhibits the reaction [Cannabidiol results in increased expression of IL6 mRNA] (PMID 32033040)
- the compound inhibits the reaction [[lipopolysaccharide, E coli O55-B5 co-treated with Galactosamine] results in increased expression of IL6 mRNA] (PMID 24830863)
- the compound inhibits the reaction [[lipopolysaccharide, E coli O55-B5 co-treated with Galactosamine] results in increased expression of IL6 protein] (PMID 24830863)
- the compound inhibits the reaction [Lipopolysaccharides results in increased expression of IL6 protein] (PMID 29906494)
- the compound inhibits the reaction [Mannitol inhibits the reaction [Lipopolysaccharides results in increased expression of IL6 protein]] (PMID 23867654)
- the compound inhibits the reaction [Sodium Chloride inhibits the reaction [Lipopolysaccharides promotes the reaction [NFAT5 protein binds to IL6 promoter]]] (PMID 23867654)
- the compound inhibits the reaction [Sodium Chloride inhibits the reaction [Lipopolysaccharides results in increased expression of IL6 mRNA]] (PMID 23867654)
- the compound inhibits the reaction [Sodium Chloride inhibits the reaction [Lipopolysaccharides results in increased expression of IL6 protein]] (PMID 23867654)
- Sirolimus inhibits the reaction [[the compound co-treated with Particulate Matter] results in increased expression of IL6 mRNA] (PMID 33823232)
- ZM 241385 inhibits the reaction [the compound results in increased expression of IL6 protein] (PMID 31820278)
- KEAP1 gene mutant form results in decreased susceptibility to the compound (PMID 19167360)
- Resveratrol inhibits the reaction [the compound results in increased expression of KEAP1 protein] (PMID 34391968)
- the compound inhibits the reaction [Acetaminophen results in increased expression of LCN2 mRNA] (PMID 30099449)
- the compound inhibits the reaction [Acetaminophen results in increased expression of LCN2 protein] (PMID 30099449)
- Luteolin inhibits the reaction [the compound results in increased expression of LRRK2 mRNA] (PMID 30207190)
- [the compound co-treated with Luteolin] results in increased expression of LRRK2 mRNA (PMID 30207190)
- Wortmannin inhibits the reaction [the compound results in increased expression of MAP1LC3B protein] (PMID 26847702)
- Acetylcysteine inhibits the reaction [the compound inhibits the reaction [TXN protein binds to and results in decreased activity of MAP3K5 protein]] (PMID 16449798)
- the compound inhibits the reaction [TXN protein binds to and results in decreased activity of MAP3K5 protein] (PMID 16449798)
- MAPK10 gene mutant form results in decreased susceptibility to the compound (PMID 25496994)
- MAPK10 results in increased susceptibility to the compound (PMID 20418776)
- the compound inhibits the reaction [Lipopolysaccharides results in increased phosphorylation of MAPK8 protein] (PMID 29906494)
- the compound inhibits the reaction [Lipopolysaccharides results in increased phosphorylation of MAPK9 protein] (PMID 29906494)
- 7-Ala-angiotensin (1-7) inhibits the reaction [angiotensin I (1-7) promotes the reaction [the compound results in increased expression of MAS1 mRNA]] (PMID 29665408)
- 7-Ala-angiotensin (1-7) inhibits the reaction [angiotensin I (1-7) promotes the reaction [the compound results in increased expression of MAS1 protein]] (PMID 29665408)
- angiotensin I (1-7) promotes the reaction [the compound results in increased expression of MAS1 mRNA] (PMID 29665408)
- angiotensin I (1-7) promotes the reaction [the compound results in increased expression of MAS1 protein] (PMID 29665408)
- TRP53 affects the reaction [the compound results in increased expression of MIR34A mRNA] (PMID 21893155)
- TRP53 affects the reaction [the compound results in increased expression of MIR34B mRNA] (PMID 21893155)
- TRP53 affects the reaction [the compound results in increased expression of MIR34C mRNA] (PMID 21893155)
- the compound inhibits the reaction [Lipopolysaccharides results in increased expression of MMP9 mRNA] (PMID 15557194)
- the compound inhibits the reaction [[PDGFB protein binds to PDGFB protein] which results in increased expression of MMP9 protein] (PMID 30857887)
- MPO protein affects the susceptibility to the compound (PMID 23593274)
- Resveratrol affects the reaction [MPO protein affects the susceptibility to the compound] (PMID 23593274)
- Resveratrol inhibits the reaction [the compound results in increased expression of MPO protein] (PMID 23593274)
- [Particulate Matter co-treated with the compound] results in increased expression of MTOR protein (PMID 33823232)
- Sirolimus inhibits the reaction [[Particulate Matter co-treated with the compound] results in increased expression of MTOR protein] (PMID 33823232)
- the compound analog inhibits the reaction [MYC protein results in increased activity of ODC1 protein] (PMID 9270009)
- 7-Ala-angiotensin (1-7) inhibits the reaction [angiotensin I (1-7) inhibits the reaction [the compound results in increased expression of NCF1 mRNA]] (PMID 29665408)
- 7-Ala-angiotensin (1-7) inhibits the reaction [angiotensin I (1-7) inhibits the reaction [the compound results in increased expression of NCF1 protein]] (PMID 29665408)
- angiotensin I (1-7) inhibits the reaction [the compound results in increased expression of NCF1 mRNA] (PMID 29665408)
- angiotensin I (1-7) inhibits the reaction [the compound results in increased expression of NCF1 protein] (PMID 29665408)
- NDUFS4 gene mutant form results in increased susceptibility to the compound (PMID 18812510)
- NDUFS4 protein affects the reaction [the compound results in increased abundance of Dopamine] (PMID 21383081)
- NDUFS4 protein affects the reaction [the compound results in increased abundance of Reactive Oxygen Species] (PMID 21383081)
- NDUFS4 protein affects the susceptibility to the compound (PMID 21383081)
- Paclitaxel inhibits the reaction [NDUFS4 protein affects the reaction [the compound results in increased abundance of Dopamine]] (PMID 21383081)
- Paclitaxel inhibits the reaction [NDUFS4 protein affects the reaction [the compound results in increased abundance of Reactive Oxygen Species]] (PMID 21383081)
- Luteolin promotes the reaction [the compound results in increased expression of NFE2L2 mRNA] (PMID 30207190)
- NFE2L2 gene mutant form results in increased susceptibility to the compound (PMID 12842875)
- NFE2L2 protein affects the susceptibility to the compound (PMID 36400285)
- [NFE2L2 protein affects the susceptibility to the compound] which affects the expression of VIM mRNA (PMID 36400285)
- NFE2L2 protein results in decreased susceptibility to the compound (PMID 12842875)
- Resveratrol inhibits the reaction [the compound results in decreased expression of NFE2L2 protein] (PMID 34391968)
- the compound affects the reaction [NFE2L2 protein affects the expression of RBPMS mRNA] (PMID 36400285)
- the compound inhibits the reaction [TNF protein results in increased phosphorylation of NFKBIA protein] (PMID 24316229)
- Acetylcysteine inhibits the reaction [the compound results in increased expression of NLRP3 protein] (PMID 26086368)
- L 709049 inhibits the reaction [the compound results in increased expression of NLRP3 protein] (PMID 26086368)
- NLRP3 gene mutant form results in decreased susceptibility to the compound (PMID 28903492)
- NLRP3 gene results in increased susceptibility to the compound (PMID 28903492)
- Rifampin inhibits the reaction [the compound results in increased expression of NLRP3 protein] (PMID 26086368)
- NMNAT1 protein results in decreased susceptibility to the compound (PMID 18463239)
- NMNAT3 protein results in decreased susceptibility to the compound (PMID 18463239)
- 5-hydroxydecanoic acid inhibits the reaction [Diazoxide inhibits the reaction [the compound results in increased expression of and results in increased activity of NOS2 protein]] (PMID 16257489)
- 5-hydroxydecanoic acid inhibits the reaction [N-(1-methylethyl)-1,1,2-trimethylpropylamine inhibits the reaction [the compound results in increased expression of and results in increased activity of NOS2 protein]] (PMID 16257489)
- Diazoxide inhibits the reaction [the compound results in increased expression of and results in increased activity of NOS2 protein] (PMID 16257489)
- Glyburide inhibits the reaction [Pinacidil inhibits the reaction [the compound results in increased expression of and results in increased activity of NOS2 protein]] (PMID 16257489)
- Minocycline inhibits the reaction [the compound results in increased expression of NOS2 mRNA] (PMID 33402167)
- N-(1-methylethyl)-1,1,2-trimethylpropylamine inhibits the reaction [the compound results in increased expression of and results in increased activity of NOS2 protein] (PMID 16257489)
- pexidartinib inhibits the reaction [the compound results in increased expression of NOS2 mRNA] (PMID 33402167)
- Pinacidil inhibits the reaction [the compound results in increased expression of and results in increased activity of NOS2 protein] (PMID 16257489)
- Resveratrol inhibits the reaction [the compound results in increased expression of NOS2 mRNA] (PMID 23593274, 34391968)
- Resveratrol inhibits the reaction [the compound results in increased expression of NOS2 protein] (PMID 34391968)
- the compound results in increased expression of and results in increased activity of NOS2 protein (PMID 16257489)
- sodium bisulfite inhibits the reaction [the compound results in increased expression of NOS2 mRNA] (PMID 25086357)
- 7-Ala-angiotensin (1-7) inhibits the reaction [angiotensin I (1-7) inhibits the reaction [the compound results in increased expression of NOX1 mRNA]] (PMID 29665408)
- 7-Ala-angiotensin (1-7) inhibits the reaction [angiotensin I (1-7) inhibits the reaction [the compound results in increased expression of NOX1 protein]] (PMID 29665408)
- angiotensin I (1-7) inhibits the reaction [the compound results in increased expression of NOX1 mRNA] (PMID 29665408)
- angiotensin I (1-7) inhibits the reaction [the compound results in increased expression of NOX1 protein] (PMID 29665408)
- the compound promotes the reaction [Glucose results in decreased expression of NPHS1 protein] (PMID 39922521)
- PPARGC1A protein affects the reaction [the compound results in increased expression of NRF1 mRNA] (PMID 21536665)
- oleuropein inhibits the reaction [the compound results in decreased expression of and results in decreased phosphorylation of NTRK2 protein] (PMID 36774383)
- the compound results in decreased expression of and results in decreased phosphorylation of NTRK2 protein (PMID 36774383)
- PANK1 mRNA alternative form affects the reaction [the compound results in decreased expression of TH protein] (PMID 35589691)
- PANK1 mRNA alternative form affects the reaction [the compound results in increased expression of SNCA mRNA] (PMID 35589691)
- PANK1 mRNA alternative form affects the reaction [the compound results in increased expression of SNCA protein] (PMID 35589691)
- 4-phenylbutyric acid inhibits the reaction [the compound results in increased expression of PARK7 protein] (PMID 17459145)
- PARK7 affects the susceptibility to the compound (PMID 16624565)
- PARK7 mutant form results in increased susceptibility to the compound (PMID 21219333)
- PARK7 protein results in decreased susceptibility to the compound (PMID 18930142)
- the compound inhibits the reaction [Arsenic Trioxide results in increased expression of PARP1 protein modified form] (PMID 29095437)
- SNCAIP protein inhibits the reaction [the compound results in increased cleavage of PARP1 protein] (PMID 19857556)
- Chlorogenic Acid inhibits the reaction [the compound results in decreased phosphorylation of PIK3R1 protein] (PMID 36048341)
- [Particulate Matter co-treated with the compound] results in decreased expression of PINK1 protein (PMID 33823232)
- PINK1 protein affects the susceptibility to the compound (PMID 21421046, 26916954)
- Sirolimus inhibits the reaction [[Particulate Matter co-treated with the compound] results in decreased expression of PINK1 protein] (PMID 33823232)
- PITX3 protein results in decreased susceptibility to the compound (PMID 18646205)
- the compound promotes the reaction [POLG gene mutant form results in increased chemical synthesis of Superoxides] (PMID 30038268)
- [PQQ Cofactor co-treated with the compound] results in increased expression of PPARGC1A protein (PMID 32860006)
- [the compound co-treated with PQQ Cofactor] results in increased phosphorylation of PRKAA1 protein (PMID 32860006)
- Hydrogen Peroxide inhibits the reaction [the compound inhibits the reaction [Oxygen deficiency results in increased activity of PRKCE protein]] (PMID 17087917)
- the compound inhibits the reaction [Oxygen deficiency results in increased activity of PRKCE protein] (PMID 17087917)
- Indomethacin promotes the reaction [PRKN gene mutant form results in increased susceptibility to the compound] (PMID 16573651)
- Luteolin inhibits the reaction [the compound results in decreased expression of PRKN mRNA] (PMID 30207190)
- Minocycline inhibits the reaction [PRKN gene mutant form results in increased susceptibility to the compound] (PMID 16573651)
- [Particulate Matter co-treated with the compound] results in decreased expression of PRKN protein (PMID 33823232)
- PRKN gene mutant form results in increased susceptibility to the compound (PMID 16517603, 16573651)
- PRKN protein results in decreased susceptibility to the compound (PMID 16517603)
- [the compound co-treated with Luteolin] results in increased expression of PRKN mRNA (PMID 30207190)
- Sirolimus inhibits the reaction [[Particulate Matter co-treated with the compound] results in decreased expression of PRKN protein] (PMID 33823232)
- Resveratrol inhibits the reaction [the compound results in increased expression of PTGS2 mRNA] (PMID 23593274)
- the compound inhibits the reaction [Sodium Chloride results in increased expression of PTGS2 protein] (PMID 16024921)
- sodium bisulfite inhibits the reaction [the compound results in increased expression of PTGS2 mRNA] (PMID 25086357)
- sodium bisulfite inhibits the reaction [the compound results in increased expression of PTGS2 protein] (PMID 25086357)
- the compound promotes the reaction [SNCA protein mutant form binds to RAB3A protein] (PMID 15099020)
- the compound promotes the reaction [SNCA protein mutant form binds to RAB5A protein] (PMID 15099020)
- the compound promotes the reaction [SNCA protein mutant form binds to RAB8A protein] (PMID 15099020)
- Minocycline inhibits the reaction [the compound results in decreased expression of RBFOX3 protein] (PMID 33402167)
- pexidartinib inhibits the reaction [the compound results in decreased expression of RBFOX3 protein] (PMID 33402167)
- the compound inhibits the reaction [TNF protein results in increased phosphorylation of RELA protein] (PMID 24316229)
- exoenzyme C3, Clostridium botulinum inhibits the reaction [the compound affects the localization of RHOA protein] (PMID 30769001)
- SARM1 protein affects the susceptibility to the compound (PMID 35163535)
- [Metformin co-treated with the compound] results in increased expression of SESN2 protein (PMID 26031332)
- pifithrin inhibits the reaction [the compound results in increased expression of SESN2 protein] (PMID 26031332)
- SESN2 protein inhibits the reaction [the compound results in increased expression of SNCA protein] (PMID 26031332)
- SESN2 protein inhibits the reaction [the compound results in increased expression of SQSTM1 protein] (PMID 26031332)
- TRP53 protein promotes the reaction [the compound results in increased expression of SESN2 protein] (PMID 26031332)
- Resveratrol inhibits the reaction [the compound results in decreased expression of SLC40A1 protein] (PMID 34391968)
- Resveratrol inhibits the reaction [the compound results in decreased expression of SLC7A11 protein] (PMID 34391968)
- (11R,13S,17S)-11-(1,3-benzodioxol-5-yl)-17-hydroxy-13-methyl-17-prop-1-ynyl-1,2,6,7,8,11,12,14,15,16-decahydrocyclopenta(a)phenanthren-3-one affects the reaction [the compound affects the folding of SNCA protein] (PMID 38960072)
- 4-phenylbutyric acid inhibits the reaction [the compound results in increased expression of SNCA protein] (PMID 17459145)
- [bafilomycin A1 co-treated with the compound] results in increased expression of SNCA protein (PMID 26031332)
- baicalein inhibits the reaction [the compound promotes the reaction [SNCA protein binds to SNCA protein]] (PMID 27425033)
- baicalein inhibits the reaction [the compound results in increased expression of SNCA protein] (PMID 27425033)
- carbidopa, levodopa drug combination inhibits the reaction [the compound results in increased expression of SNCA protein] (PMID 31820278)
- Chlorogenic Acid inhibits the reaction [the compound results in increased expression of SNCA protein] (PMID 36048341)
- Chlorogenic Acid inhibits the reaction [the compound results in increased phosphorylation of SNCA protein] (PMID 36048341)
- [Curcumin co-treated with Niacin co-treated with ZM 241385] inhibits the reaction [the compound results in increased expression of SNCA protein] (PMID 31820278)
- Curcumin inhibits the reaction [the compound results in increased expression of SNCA protein] (PMID 31820278)
- exoenzyme C3, Clostridium botulinum inhibits the reaction [the compound results in increased expression of SNCA protein] (PMID 30769001)
- Niacin inhibits the reaction [the compound results in increased expression of SNCA protein] (PMID 31820278)
- the compound promotes the reaction [SNCA protein binds to SNCA protein] (PMID 15099020, 27425033)
- the compound results in increased expression of and results in increased phosphorylation of SNCA protein (PMID 36048341)
- the compound results in increased secretion of and results in increased uptake of and affects the localization of SNCA protein (PMID 23205266)
- ZM 241385 inhibits the reaction [the compound results in increased expression of SNCA protein] (PMID 31820278)
- the compound inhibits the reaction [Acetaminophen results in decreased expression of SOD2 mRNA] (PMID 30099449)
- the compound inhibits the reaction [Acetaminophen results in decreased expression of SOD2 protein] (PMID 30099449)
- SOD2 protein results in decreased susceptibility to the compound (PMID 10463952)
- the compound inhibits the reaction [Acetaminophen results in decreased expression of SOD3 mRNA] (PMID 30099449)
- [bafilomycin A1 co-treated with the compound] results in increased expression of SQSTM1 protein (PMID 26031332)
- Resveratrol inhibits the reaction [the compound results in increased phosphorylation of STAT1 protein] (PMID 34391968)
- STAT3 protein affects the susceptibility to the compound (PMID 20224768)
- TRP53 affects the reaction [the compound affects the expression of TBCA mRNA] (PMID 21893155)
- TRP53 affects the reaction [the compound affects the expression of TBCC mRNA] (PMID 21893155)
- TRP53 affects the reaction [the compound affects the expression of TBCD mRNA] (PMID 21893155)
- TRP53 affects the reaction [the compound affects the expression of TBCE mRNA] (PMID 21893155)
- PQQ Cofactor inhibits the reaction [the compound results in decreased expression of TFAM mRNA] (PMID 32860006)
- baicalein inhibits the reaction [the compound results in decreased expression of TH protein] (PMID 27425033)
- carnosol inhibits the reaction [the compound results in decreased expression of TH protein] (PMID 17047462)
- oleuropein inhibits the reaction [the compound results in decreased expression of TH protein] (PMID 36774383)
- PQQ Cofactor inhibits the reaction [the compound results in decreased expression of TH protein] (PMID 32860006)
- the compound promotes the reaction [Glucose results in decreased expression of TJP1 protein] (PMID 39922521)
- 5-hydroxydecanoic acid inhibits the reaction [Diazoxide inhibits the reaction [the compound results in increased secretion of TNF protein]] (PMID 16257489)
- 5-hydroxydecanoic acid inhibits the reaction [N-(1-methylethyl)-1,1,2-trimethylpropylamine inhibits the reaction [the compound results in increased secretion of TNF protein]] (PMID 16257489)
- Diazoxide inhibits the reaction [the compound results in increased secretion of TNF protein] (PMID 16257489)
- Glyburide inhibits the reaction [Pinacidil inhibits the reaction [the compound results in increased secretion of TNF protein]] (PMID 16257489)
- Metformin inhibits the reaction [the compound results in increased expression of TNF mRNA] (PMID 32189544)
- Minocycline inhibits the reaction [the compound results in increased expression of TNF mRNA] (PMID 33402167)
- N-(1-methylethyl)-1,1,2-trimethylpropylamine inhibits the reaction [the compound results in increased secretion of TNF protein] (PMID 16257489)
- pexidartinib inhibits the reaction [the compound results in increased expression of TNF mRNA] (PMID 33402167)
- Pinacidil inhibits the reaction [the compound results in increased secretion of TNF protein] (PMID 16257489)
- Resveratrol inhibits the reaction [the compound results in increased expression of TNF mRNA] (PMID 23593274, 34391968)
- [the compound co-treated with Particulate Matter] results in increased expression of TNF mRNA (PMID 33823232)
- the compound inhibits the reaction [[lipopolysaccharide, E coli O55-B5 co-treated with Galactosamine] results in increased expression of TNF mRNA] (PMID 24830863)
- the compound inhibits the reaction [[lipopolysaccharide, E coli O55-B5 co-treated with Galactosamine] results in increased expression of TNF protein] (PMID 24830863)
- the compound inhibits the reaction [Lipopolysaccharides results in increased expression of TNF protein] (PMID 29906494)
- the compound inhibits the reaction [Oxygen deficiency results in increased expression of TNF mRNA] (PMID 10878378)

Compound: Rotenone (MeSH D012402)
